Target: ITGA9+ITGB1
Organism: Homo sapiens
Identifier: complex of P05556_Q13797

Regulation collected from pathway and interaction resources:
1. SPP1 (Osteopontin) activates ITGA9+ITGB1 [CellChatDB, CellPhoneDB, ICELLNET, SIGNOR; PMID 21907263, 10593924, 19417209, 8910476, 24241034]
2. TNC (Tenascin) activates ITGA9+ITGB1 [Baccin2019, CellChatDB, CellPhoneDB, Cellinker, SIGNOR; PMID 16988024, 14715956, 24241034]
3. LAMA1 (Laminin subunit alpha-1) acts on ITGA9+ITGB1 [CellChatDB, Cellinker; PMID 11278916, 9688542]
4. DOK1 (Docking protein 1) inhibits ITGA9+ITGB1 [SIGNOR; PMID 19118207]
5. F13A1 (Coagulation factor XIII A chain) acts on ITGA9+ITGB1 [ICELLNET; PMID 10816592]
6. FN1 (Fibronectin) acts on ITGA9+ITGB1 [ICELLNET; PMID 11839764]
7. ITGB1BP1 (Integrin beta-1-binding protein 1) inhibits ITGA9+ITGB1 [SIGNOR; PMID 19118207]
8. L1CAM (Neural cell adhesion molecule L1) acts on ITGA9+ITGB1 [CellPhoneDB, ICELLNET; PMID 10871287]
9. LAMA2 (Laminin subunit alpha-2) acts on ITGA9+ITGB1 [CellChatDB, Cellinker; PMID 11278916]
10. LAMA4 (Laminin subunit alpha-4) acts on ITGA9+ITGB1 [CellChatDB, Cellinker; PMID 31677479]
11. LAMB1 (Laminin subunit beta-1) acts on ITGA9+ITGB1 [CellChatDB, Cellinker; PMID 10842354]
12. LAMC2 (Laminin subunit gamma-2) acts on ITGA9+ITGB1 [CellChatDB, Cellinker; PMID 10842354]
13. PLG (Plasminogen) acts on ITGA9+ITGB1 [ICELLNET; PMID 15247268]
14. TLN1 (Talin-1) activates ITGA9+ITGB1 [SIGNOR; PMID 19118207]
15. VCAM1 (Vascular cell adhesion protein 1) acts on ITGA9+ITGB1 [CellPhoneDB, ICELLNET; PMID 10209034]
16. Signalling regulators without a cited paper, each acts on ITGA9+ITGB1: COL1A1, COL1A2, COL2A1, COL4A1, COL4A2, COL4A3, COL4A4, COL4A5, COL4A6, COL6A1, COL6A2, COL6A3, COL6A5, COL6A6, COL9A1, COL9A2, COL9A3, LAMA3, LAMA5, LAMB2, LAMB3, LAMC1, LAMC3, TNN, TNR, TNXB [CellChatDB]

Intercellular roles and location: adhesion, cell adhesion, cell surface, cell surface ligand, extracellular, intracellular, matrix adhesion, plasma membrane, plasma membrane transmembrane, receptor, transmembrane